Regulated entity: KPNB1
Type: protein
Organism: Homo sapiens
Identifier: Q14974
Protein name: Importin subunit beta-1

Curated causal relations that act on it:
1. KPNA1 (Importin subunit alpha-5) up-regulates the activity of KPNB1 by binding.
  Evidence (PMID 17596301; Chlorocebus aethiops): Although ORF6 causes a relocalization of KPNA2 from the cytosol to the ER/Golgi membrane, KPNA2 is not directly involved in the translocation of the STAT1:STAT2:IRF9 (ISGF3) complex into the nucleus; rather, KPNA1 interacts with KPNB1 to initiate ISGF3's nuclear localization.
2. ORF6 down-regulates the activity of KPNB1 by relocalization.
  Evidence (PMID 17596301; Chlorocebus aethiops): ORF6 also retained KPNB1 at the ER/Golgi membrane in complex with KPNA2. Deletion of the N terminus of KPNA2, which binds KPNB1, no longer retained KPNB1 at the ER/Golgi membrane in the presence of ORF6 and did not antagonize STAT1 nuclear import in response to IFN-beta